Zinc
Jaculus orientalis, Comparative Toxicogenomics Database, MeSH D015032

Zinc results in decreased activity of protein:
- GPD1 (PMID 11952153)
